Organism: Escherichia coli K-12 MG1655
Location: Cell inner membrane; Multi-pass membrane protein
General function: Involved in transport
Specific function: Responsible for transport of beta-galactosides into the cell, with the concomitant import of a proton (symport system)

Metabolites
alpha-Lactose; Hydrogen ion

Gene Ontology
Component: cell part; membrane
Process: establishment of localization; transport

References
PMID 12893935, PMID 9278503, PMID 6444453, PMID 2164211, PMID 15919996, PMID 16738553, PMID 16453726, PMID 1644770, PMID 2203471, PMID 1848449, PMID 7578103, PMID 10485888

Protein: Lactose permease (lacY, b0343, UniProt P02920); also called Lactose-proton symport